Taf1: innate immunity interactions
Curated in InnateDB. Organism: Mus musculus.

Taf1 interacts with Cd4 (physical association; Cd4 dna). chromatin immunoprecipitation assays, thymocyte, PMID 17980631